# ATP2A1 (ATPase sarcoplasmic/endoplasmic reticulum Ca2+ transporting 1)

Organism: Homo sapiens
Source: OmniPath curated transcription factor targets

Targets, with the resources that list them (4):
- TRB (T cell receptor beta locus): KEGG
- THRA (thyroid hormone receptor alpha): KEGG
- DDX25 (DEAD-box helicase 25): KEGG
- THRB (thyroid hormone receptor beta): KEGG
